Organism: Saccharopolyspora erythraea (strain ATCC 11635 / DSM 40517 / JCM 4748 / NBRC 13426 / NCIMB 8594 / NRRL 2338)

Sub-pathway: succinate from succinyl-CoA (ligase route)
Step 1 of 1: Succinate--CoA ligase [ADP-forming] subunit beta, gene sucC (SACE_6669), UniProt A4FP60, EC 6.2.1.5
  succinyl-CoA + ADP + phosphate => succinate + ATP + CoA [RHEA:17661]
  succinyl-CoA + GDP + phosphate => GTP + succinate + CoA [RHEA:22120]
  Cofactors: Mg(2+)
  Evidence for the pathway: by sequence model

Pathway: tricarboxylic acid cycle (carbohydrate metabolism) in Saccharopolyspora erythraea (strain ATCC 11635 / DSM 40517 / JCM 4748 / NBRC 13426 / NCIMB 8594 / NRRL 2338).
